Regulon: serC regulon
Organism: Loktanella vestfoldensis SKA53
Source: RegPrecise 3
Regulator type: RNA regulatory element
Size: 2 genes in 1 operons
Method: comparative genomics reconstruction; positions are relative to the first gene's start codon
Biological process: Serine biosynthesis
Regulator family: RF00517
Regulog: serC - Rhodobacterales

Regulated operons:
Operon serC-serA
  Element: GGTGGGACACCCTTC... at -51 (score 68.1)
  serC (SKA53_10289): Phosphoserine aminotransferase (EC 2.6.1.52)
  serA (SKA53_10294): D-3-phosphoglycerate dehydrogenase (EC 1.1.1.95)
